Snrpb (MGI:MGI:98342)
GO-CAM causal activity model. Organism: Mus musculus.

Annotated activities:
- Snrpb acts causally upstream of or within protein methylation [sequence orthology: PMID 18495660]
- Snrpb has protein binding; input Wbp4 [physical interaction: PMID 9724750]
Other statements:
- Snrpb (located in cytoplasm) [direct assay: PMID 15369763]
- Snrpb (located in nucleus) [direct assay: PMID 15369763]